SERBP1: innate immunity interactions
Curated in InnateDB. Organism: Homo sapiens.

APP physically associates with SERBP1 (physical association). protein array, PMID 21832049